Protein ubiquitination in Plasmodium falciparum (isolate 3D7)

Class: Protein modification

Member: Putative E3 ubiquitin-protein ligase protein PFF1365c, gene PFF1365c, UniProt C6KTB7, EC 2.3.2.26
  S-ubiquitinyl-[E2 ubiquitin-conjugating enzyme]-L-cysteine + [acceptor protein]-L-lysine = [E2 ubiquitin-conjugating enzyme]-L-cysteine + N(6)-ubiquitinyl-[acceptor protein]-L-lysine.
  Location: Membrane; Multi-pass membrane protein
  Function: Putative E3 ubiquitin-protein ligase.
